Proposed model of myostatin inhibition leading to beneficial muscle growth and adipocyte beige phenotypeInhibition or reduced myostatin increases PGC-1 levels and the activity of AMPK, resulting in the increased expression of the myokine, irisin
THE VICIOUS CYCLE OF MYOSTATIN SIGNALING IN SARCOPENIC OBESITY: MYOSTATIN ROLE IN SKELETAL MUSCLE GROWTH, INSULIN SIGNALING AND IMPLICATIONS FOR CLINICAL TRIALS. L.A. CONSITT, et al. J Frailty Aging. ;7(1):21-27. PMC6909929, F2

Proposed model of myostatin inhibition leading to beneficial muscle growth and adipocyte beige phenotypeInhibition or reduced myostatin increases PGC-1 levels and the activity of AMPK, resulting in the increased expression of the myokine, irisin. Irisin is released into circulation inducing a beige adipocyte phenotype and increasing skeletal muscle IGF-1 expression and decreasing myotatin expression via the extracellular signal–regulated kinase (ERK) pathway to promote muscle growth.

Candidate Homo sapiens genes, from OCR of the figure and alias matching: IGF1, EPHB2, MAPK1, MAPK3, PRKAA1, PRKAA2, PRKAB1, PRKAB2, PRKAG1, PRKAG2, PRKAG3, PPARGC1A, FNDC5
